Pathway figure: Targeted therapy for recurrent/metastatic head and neck cancers
Paper: Progresses and Perspectives of Anti-PD-1/PD-L1 Antibody Therapy in Head and Neck Cancers. Bo Yang, et al. Front Oncol. 2018;8:563. PMC6279860, Figure 1
Automatic matches of the figure's words to Homo sapiens gene names (unchecked): APC, CTLA4, TRAF2, TRAF1, TRAF3, CD28, TRAF5, VEGFA, VEGFB, VEGFC, TGFA, EGF, EGFR, STAT3, GRB2, SRC, TSC2, TSC1, RHEB, MTOR, PTEN

Caption: Main targets and related signaling pathways involved in the targeted therapy for R/M HNSCC. Activation of EGFR by extracellular ligands initiates activation of Src, STAT3, and PI3K. Activated Src promotes cell proliferation mainly via RAS/RAF/MAPK pathway. In the PI3K/Akt pathway, phosphorylation of PIP2 is mediated by PI3K while dephosphorylation of PIP3 is controlled by PTEN. Akt could be activated independently by mTORC2 activation. Activation of Akt and mTORC1 inhibit TSC1/2/Rheb and 4E-BP1/eIF-4E downstream signaling, respectively while IKK/NF-kB and S6/S6k pathways are initiated, promoting tumor cell survival. Once activated, other targets, including VEGFR and c-MET, expressed on tumor cells share similar downstream signaling with EGFR. CD137L and OX40L activate CD137 and OX40, respectively. And proliferation of activated T cells is achieved via TRAF/IKK/NF-κB downstream signaling. CTLA-4 and its ligands are also demonstrated. Some pathways were simplified for clearer demonstration.
